Pathway figure: Lipoxygenase pathway and its inhibitors
Paper: Influence of Lipoxygenase Inhibition on Glioblastoma Cell Biology. Felipe da Costa Souza, et al. Int J Mol Sci. 2020 Nov;21(21):8395. PMC7664864, F1

Caption: Schematic representation of the lipoxygenase pathway and its inhibitors. Phospholipase A2 (PLA2) releases arachidonic acid (AA) and linoleic acid (LA) into the cytosol from the cell membrane, where they are exposed to oxygenation by different lipoxygenases (5-LOX, 12-LOX, and 15-LOX) to produce intermediate hydroperoxyeicosatetraenoic acid (HpETE) and hydroperoxyoctadecadienoic acid (HpODE) products. After further oxidation, these bioactive products (hydroxyeicosatetraenoic acids (HETEs), hydroxyoctadecadienoic acids (HODES), and leukotrienes) interact with several receptors influencing different signaling cascades that are known to be involved in cell cycle, survival, and migration. The inhibitors (red text) used in this study aimed to prohibit these LOXs from synthesizing their products. FLAP—Five LOX-Activating Protein and NDGA—nordihydroguaiaretic acid.
